Holo-Aryl-Carrier-Proteins (cpd27256) in ModelSEED biochemistry

formula C14H26N3O8PR2S, charge 0; SMILES *[NH2+][C@@H](COP(=O)([O-])OCC(C)(C)[C@@H](O)C(=O)NCCC(=O)NCCS)C(*)=O

Synonyms: 4'-phosphopantetheine-L-serine(1-) residue; O-(pantetheine 4'-phosphoryl)serine group(-1); O-(pantetheine-4'-phosphoryl)-L-serine residue; a holo-[aryl-carrier protein]; a phosphopantetheinylated [aryl-carrier protein]

MetaCyc Holo-Aryl-Carrier-Proteins; ChEBI 64479

Formed in:
- CoA + APO-ENTB + Apo-Aryl-Carrier-Proteins <=> Adenosine 3-5-bisphosphate + ENTB-CPLX + Holo-Aryl-Carrier-Proteins (rxn19670)
- CoA + Apo-Aryl-Carrier-Proteins <=> Adenosine 3-5-bisphosphate + H+ + Holo-Aryl-Carrier-Proteins (rxn42961)
- 34-DHB-AsbD-Proteins + N-citryl-spermidine <=> H+ + 3,4-dihydroxybenzoate-spermidine-citrate + Holo-Aryl-Carrier-Proteins (rxn43713)
Consumed in:
- ATP + Protocatechuate + Holo-Aryl-Carrier-Proteins <=> PPi + AMP + 34-DHB-AsbD-Proteins (rxn44920, EC 6.2.1.ai)
- 3,4-dihydroxybenzoate-adenylate + Holo-Aryl-Carrier-Proteins <=> AMP + H+ + 34-DHB-AsbD-Proteins (rxn46025)